Reaction class: C1b-C2b:*-*:C1b+C2b-C2b+C2b; C1b-C2b:*-*:C1b+C2c-C2b+C2c
KEGG reaction class RC01214 (atom-type changes at the reaction centre, the different atoms and the matched atoms)

Substrate-product pairs
* all-trans-Phytoene / all-trans-Phytofluene
* all-trans-Phytofluene / all-trans-zeta-Carotene
* all-trans-zeta-Carotene / all-trans-Neurosporene
* all-trans-Neurosporene / Lycopene
* Lycopene / 3,4-Dehydrolycopene
* beta-Zeacarotene / gamma-Carotene
* delta-Carotene / alpha-Zeacarotene
* 9,9'-dicis-zeta-Carotene / 7,9,9'-tricis-Neurosporene
* 7,9,7',9'-tetracis-Lycopene / 7,9,9'-tricis-Neurosporene
* 4,4'-Diaponeurosporene / 4,4'-Diapolycopene
* 4,4'-Diaponeurosporene / 4,4'-Diapo-zeta-carotene
* 4,4'-Diapophytofluene / 4,4'-Diapo-zeta-carotene

Reactions
* all-trans-Phytoene + Acceptor <=> all-trans-Phytofluene + Reduced acceptor (R04786)
* all-trans-Phytofluene + Acceptor <=> all-trans-zeta-Carotene + Reduced acceptor (R04787)
* all-trans-zeta-Carotene + Reduced acceptor + Oxygen <=> all-trans-Neurosporene + 2 H2O + Acceptor (R04798)
* all-trans-Neurosporene + Reduced acceptor + Oxygen <=> Lycopene + Acceptor + 2 H2O (R04800)
* beta-Zeacarotene + Oxygen + Reduced acceptor <=> gamma-Carotene + 2 H2O + Acceptor (R04803)
* alpha-Zeacarotene <=> delta-Carotene (R06961)
* Lycopene + Reduced acceptor + Oxygen <=> 3,4-Dehydrolycopene + Acceptor + H2O (R07518)
* 9,9'-dicis-zeta-Carotene + Quinone <=> 7,9,9'-tricis-Neurosporene + Hydroquinone (R09656)
* 7,9,9'-tricis-Neurosporene + Quinone <=> 7,9,7',9'-tetracis-Lycopene + Hydroquinone (R09658)
* 4,4'-Diapophytofluene + FAD <=> 4,4'-Diapo-zeta-carotene + FADH2 (R09744)
* 4,4'-Diapo-zeta-carotene + FAD <=> 4,4'-Diaponeurosporene + FADH2 (R09745)
* 4,4'-Diaponeurosporene + FAD <=> 4,4'-Diapolycopene + FADH2 (R09746)

Pathways
* Carotenoid biosynthesis (rn00906)
* Metabolic pathways (rn01100)
* Biosynthesis of secondary metabolites (rn01110)

Orthologs
* zeta-carotene desaturase [EC:1.3.5.6] (K00514)
* 15-cis-phytoene desaturase [EC:1.3.5.5] (K02293)
* phytoene desaturase [EC:1.3.99.26 1.3.99.28 1.3.99.29 1.3.99.31] (K10027)
* 4,4'-diapophytoene desaturase [EC:1.3.8.2] (K10209)
* phytoene desaturase (3,4-didehydrolycopene-forming) [EC:1.3.99.30] (K15745)
